2 reactions in ModelSEED biochemistry, ordered through shared intermediates.

1. PPi + XMP <=> PRPP + XAN
  XMP:pyrophosphate phosphoribosyltransferase, rxn01544; EC 2.4.2.22, 2.4.2.8; dG'0 6.4 +/- 0.6 kcal/mol (eQuilibrator)
2. Phosphate + Xanthosine <=> XAN + Ribose 1-phosphate
  Xanthosine:orthophosphate ribosyltransferase, rxn01649; EC 2.4.2.-, 2.4.2.1; dG'0 2.6 +/- 0.0 kcal/mol (openTECR)

Name of this MetaCyc pathway: xanthine and xanthosine salvage
Classes: Purine Nucleotide Salvage; Purine Nucleotide Biosynthesis; Nucleoside and Nucleotide Biosynthesis